MNXR158970: Isochenodeoxycholic acid transport via bicarbonate countertransport

Reaction: Isochenodeoxycholic acid (MNXM1093225) [side 1] + hydrogencarbonate (MNXM1094693) [side 2] = Isochenodeoxycholic acid (MNXM1093225) [side 2] + hydrogencarbonate (MNXM1094693) [side 1]
Mass and charge balanced. Transport between compartments.
Compounds:
- Isochenodeoxycholic acid (MNXM1093225; biggM:icdchol)
- hydrogencarbonate (MNXM1094693; chebi:17544), CHO3, charge -1, SMILES [H]OC(=O)[O-]

The same reaction in each source database:
- BiGG ICDCHOLt (Isochenodeoxycholic acid transport via bicarbonate countertransport): Bicarbonate [extracellular] + Isochenodeoxycholic acid; 3beta,7alpha-Dihydroxy-5beta-cholanic acid [cytosol] = Bicarbonate [cytosol] + Isochenodeoxycholic acid; 3beta,7alpha-Dihydroxy-5beta-cholanic acid [extracellular]
